Curated chemical-gene interactions, Comparative Toxicogenomics Database
Organism: Homo sapiens

Interactions in context:
- the compound inhibits the reaction [ABCC4 protein results in increased export of Methotrexate] (PMID 21483698)
- 4-hydroxy-2-nonenal inhibits the reaction [PON1 protein results in increased hydrolysis of the compound] (PMID 15375178)
- Arachidonic Acid inhibits the reaction [PON1 protein results in increased hydrolysis of the compound] (PMID 15375178)
- [Ascorbic Acid co-treated with Copper Sulfate] inhibits the reaction [PON1 protein results in increased hydrolysis of the compound] (PMID 15375178)
- [Ascorbic Acid co-treated with ferrous sulfate] inhibits the reaction [PON1 protein results in increased hydrolysis of the compound] (PMID 15375178)
- Hydrogen Peroxide inhibits the reaction [PON1 protein results in increased hydrolysis of the compound] (PMID 15375178)
- Linoleic Acid inhibits the reaction [PON1 protein results in increased hydrolysis of the compound] (PMID 15375178)
- PON1 promoter SNP results in decreased hydrolysis of the compound (PMID 16117861)
- PON1 protein affects the metabolism of the compound (PMID 11304470, 15924216, 16079929)
- PON1 protein polymorphism affects the metabolism of the compound (PMID 15924216)
- PON1 protein results in increased hydrolysis of the compound (PMID 15375178, 16052486, 16117861)
- Pyruvaldehyde inhibits the reaction [PON1 protein results in increased hydrolysis of the compound] (PMID 15375178)
- PON2 protein results in increased hydrolysis of the compound (PMID 16117861)
- PON2 protein SNP results in decreased hydrolysis of the compound (PMID 16117861)
- PON3 protein results in increased hydrolysis of the compound (PMID 16099434, 16139510)

Effects on cell and tissue processes:
- the compound results in increased apoptotic process, in Cerebrum, Cell Line, Tumor (PMID 11307620)
- TRP53 protein inhibits the reaction [the compound results in increased apoptotic process], in Cerebrum, Cell Line, Tumor (PMID 11307620)
- the compound results in decreased benzoate transport, in Caco-2 Cells (PMID 8140053)
- [the compound results in decreased benzoate transport] which results in decreased transepithelial transport, in Caco-2 Cells (PMID 8140053)

Compound: phenylacetic acid (MeSH C025136)
